(2E,4Z,7Z,10Z,13Z,16Z,19Z)-docosaheptaenoyl-CoA (cpd40890) in ModelSEED biochemistry

formula C43H60N7O17P3S, charge -4; SMILES CC/C=C\C/C=C\C/C=C\C/C=C\C/C=C\C/C=C\C=C\C(=O)SCCNC(=O)CCNC(=O)[C@H](O)C(C)(C)COP(=O)([O-])OP(=O)([O-])OC[C@H]1O[C@@H](n2cnc3c(N)ncnc32)[C@H](O)[C@@H]1OP(=O)([O-])[O-]; InChIKey HTSMCTDWAPSBNO-CWGSFJFBSA-J

Synonyms: (2E,4Z,7Z,10Z,13Z,16Z,19Z)-docosaheptaenoyl-coenzyme A(4-); 3'-phosphonatoadenosine 5'-{3-[(3R)-4-({3-[(2-{[(2E,4Z,7Z,10Z,13Z,16Z,19Z)-docosa-2,4,7,10,13,16,19-heptaenoyl]sulfanyl}ethyl)amino]-3-hydroxy-3-oxopropyl}amino)-2,2-dimethyl-4-oxobutyl] diphosphate}

ChEBI 77559

Formed in:
- H+ + (4Z,7Z,10Z,13Z,16Z,19Z)-Docosahexaenoyl-CoA + oxidized [electron-transfer flavoprotein] <=> Reduced electron-transferring flavoprotein + (2E,4Z,7Z,10Z,13Z,16Z,19Z)-docosaheptaenoyl-CoA (rxn52569)
Consumed in:
- FADH2 + (2E,4Z,7Z,10Z,13Z,16Z,19Z)-docosaheptaenoyl-CoA => FAD + (4Z,7Z,10Z,13Z,16Z,19Z)-Docosahexaenoyl-CoA (rxn51270)
- NADPH + H+ + (2E,4Z,7Z,10Z,13Z,16Z,19Z)-docosaheptaenoyl-CoA => NADP + (3E,7Z,10Z,13Z,16Z,19Z)-docosahexaenoyl-CoA (rxn51992)